Hempa
Drosophila melanogaster, Comparative Toxicogenomics Database, MeSH D006492

Hempa results in increased mutagenesis of gene:
- w (PMID 7968576)
